Eed: innate immunity interactions
Curated in InnateDB. Organism: Mus musculus.

Eed physically associates with Abce1 (physical association). coimmunoprecipitation, stem cell, embryo, PMID 24457600
Eed physically associates with Actg1 (physical association). coimmunoprecipitation, stem cell, embryo, PMID 24457600
Eed physically associates with Actr1a (physical association). coimmunoprecipitation, stem cell, embryo, PMID 24457600
Eed physically associates with Ahsa1 (physical association). coimmunoprecipitation, stem cell, embryo, PMID 24457600
Eed physically associates with Akap2 (physical association). coimmunoprecipitation, stem cell, embryo, PMID 24457600
Eed physically associates with Alyref (physical association). coimmunoprecipitation, stem cell, embryo, PMID 24457600
Eed physically associates with Ap2a1 (physical association). coimmunoprecipitation, stem cell, embryo, PMID 24457600
Eed physically associates with Ap2b1 (physical association). coimmunoprecipitation, stem cell, embryo, PMID 24457600
Eed physically associates with Ap2m1 (physical association). coimmunoprecipitation, stem cell, embryo, PMID 24457600
Eed physically associates with Ap2s1 (physical association). coimmunoprecipitation, stem cell, embryo, PMID 24457600
Eed physically associates with Ap3b1 (physical association). coimmunoprecipitation, stem cell, embryo, PMID 24457600
Eed physically associates with Arf3 (physical association). coimmunoprecipitation, stem cell, embryo, PMID 24457600
Eed physically associates with Arhgap1 (physical association). coimmunoprecipitation, stem cell, embryo, PMID 24457600
Eed physically associates with Arl1 (physical association). coimmunoprecipitation, stem cell, embryo, PMID 24457600
Eed physically associates with Arpc4 (physical association). coimmunoprecipitation, stem cell, embryo, PMID 24457600
Eed physically associates with Atp5b (physical association). coimmunoprecipitation, stem cell, embryo, PMID 24457600
Eed physically associates with Bag2 (physical association). coimmunoprecipitation, stem cell, embryo, PMID 24457600
Eed physically associates with Bop1 (physical association). coimmunoprecipitation, stem cell, embryo, PMID 24457600
Eed physically associates with Braf (physical association). coimmunoprecipitation, stem cell, embryo, PMID 24457600
Eed physically associates with Cacybp (physical association). coimmunoprecipitation, stem cell, embryo, PMID 24457600
Eed physically associates with Cand2 (physical association). coimmunoprecipitation, stem cell, embryo, PMID 24457600
Eed physically associates with Capn1 (physical association). coimmunoprecipitation, stem cell, embryo, PMID 24457600
Eed physically associates with Cbwd1 (physical association). coimmunoprecipitation, stem cell, embryo, PMID 24457600
Eed physically associates with Cct3 (physical association). coimmunoprecipitation, stem cell, embryo, PMID 24457600
Eed physically associates with Cct8 (physical association). coimmunoprecipitation, stem cell, embryo, PMID 24457600
Eed physically associates with Cebpz (physical association). coimmunoprecipitation, stem cell, embryo, PMID 24457600
Eed physically associates with Chd4 (physical association). coimmunoprecipitation, stem cell, embryo, PMID 24457600
Eed physically associates with Cltc (physical association). coimmunoprecipitation, stem cell, embryo, PMID 24457600
Eed physically associates with Col4a2 (physical association). coimmunoprecipitation, stem cell, embryo, PMID 24457600
Eed physically associates with Copa (physical association). coimmunoprecipitation, stem cell, embryo, PMID 24457600
Eed physically associates with Copg1 (physical association). coimmunoprecipitation, stem cell, embryo, PMID 24457600
Eed physically associates with Coro1c (physical association). coimmunoprecipitation, stem cell, embryo, PMID 24457600
Eed physically associates with Cpsf3 (physical association). coimmunoprecipitation, stem cell, embryo, PMID 24457600
Eed physically associates with Ctcf (physical association). coimmunoprecipitation, stem cell, embryo, PMID 24457600
Eed physically associates with Ctnna1 (physical association). coimmunoprecipitation, stem cell, embryo, PMID 24457600
Eed physically associates with Ctnnd1 (physical association). coimmunoprecipitation, stem cell, embryo, PMID 24457600
Eed physically associates with Cubn (physical association). coimmunoprecipitation, stem cell, embryo, PMID 24457600
Eed physically associates with Cul1 (physical association). coimmunoprecipitation, stem cell, embryo, PMID 24457600
Eed physically associates with D19Bwg1357e (Kiaa0020) (physical association). coimmunoprecipitation, stem cell, embryo, PMID 24457600
Eed physically associates with Dars (physical association). coimmunoprecipitation, stem cell, embryo, PMID 24457600
Eed physically associates with Dctn1 (physical association). coimmunoprecipitation, stem cell, embryo, PMID 24457600
Eed physically associates with Ddx1 (physical association). coimmunoprecipitation, stem cell, embryo, PMID 24457600
Eed physically associates with Ddx10 (physical association). coimmunoprecipitation, stem cell, embryo, PMID 24457600
Eed physically associates with Ddx18 (physical association). coimmunoprecipitation, stem cell, embryo, PMID 24457600
Eed physically associates with Ddx19a (physical association). coimmunoprecipitation, stem cell, embryo, PMID 24457600
Eed physically associates with Ddx21 (physical association). coimmunoprecipitation, stem cell, embryo, PMID 24457600
Eed physically associates with Ddx3x (physical association). coimmunoprecipitation, stem cell, embryo, PMID 24457600
Eed physically associates with Ddx50 (physical association). coimmunoprecipitation, stem cell, embryo, PMID 24457600
Eed physically associates with Derl1 (physical association). coimmunoprecipitation, stem cell, embryo, PMID 24457600
Eed physically associates with Dhx15 (physical association). coimmunoprecipitation, stem cell, embryo, PMID 24457600
Eed physically associates with Dhx9 (physical association). coimmunoprecipitation, stem cell, embryo, PMID 24457600
Eed physically associates with Dkc1 (physical association). coimmunoprecipitation, stem cell, embryo, PMID 24457600
Eed physically associates with Dnajc10 (physical association). coimmunoprecipitation, stem cell, embryo, PMID 24457600
Eed physically associates with Dnm2 (physical association). coimmunoprecipitation, stem cell, embryo, PMID 24457600
Eed physically associates with Dync1h1 (physical association). coimmunoprecipitation, stem cell, embryo, PMID 24457600
Eed physically associates with Ebna1bp2 (physical association). coimmunoprecipitation, stem cell, embryo, PMID 24457600
Eed physically associates with Eef1a1 (physical association). coimmunoprecipitation, stem cell, embryo, PMID 24457600
Eed physically associates with Eef1g (physical association). coimmunoprecipitation, stem cell, embryo, PMID 24457600
Eed physically associates with Eef2 (physical association). coimmunoprecipitation, stem cell, embryo, PMID 24457600
Eed physically associates with Eif3d (physical association). coimmunoprecipitation, stem cell, embryo, PMID 24457600
Eed physically associates with Eif3f (physical association). coimmunoprecipitation, stem cell, embryo, PMID 24457600
Eed physically associates with Eif3k (physical association). coimmunoprecipitation, stem cell, embryo, PMID 24457600
Eed physically associates with Eif4a1 (physical association). coimmunoprecipitation, stem cell, embryo, PMID 24457600
Eed physically associates with Eif4g1 (physical association). coimmunoprecipitation, stem cell, embryo, PMID 24457600
Eed physically associates with Eif6 (physical association). coimmunoprecipitation, stem cell, embryo, PMID 24457600
Eed physically associates with Eny2 (physical association). coimmunoprecipitation, stem cell, embryo, PMID 24457600
Eed physically associates with Eprs (physical association). coimmunoprecipitation, stem cell, embryo, PMID 24457600
Eed physically associates with Eps8l2 (physical association). coimmunoprecipitation, stem cell, embryo, PMID 24457600
Eed physically associates with Erlin2 (physical association). coimmunoprecipitation, stem cell, embryo, PMID 24457600
Eed physically associates with Farsa (physical association). coimmunoprecipitation, stem cell, embryo, PMID 24457600
Eed physically associates with Fasn (physical association). coimmunoprecipitation, stem cell, embryo, PMID 24457600
Eed physically associates with Fbl (physical association). coimmunoprecipitation, stem cell, embryo, PMID 24457600
Eed physically associates with Fermt2 (physical association). coimmunoprecipitation, stem cell, embryo, PMID 24457600
Eed physically associates with Fmnl3 (physical association). coimmunoprecipitation, stem cell, embryo, PMID 24457600
Eed physically associates with Fxr2 (physical association). coimmunoprecipitation, stem cell, embryo, PMID 24457600
Eed physically associates with Fyttd1 (physical association). coimmunoprecipitation, stem cell, embryo, PMID 24457600
Eed physically associates with Gart (physical association). coimmunoprecipitation, stem cell, embryo, PMID 24457600
Eed physically associates with Gata4 (physical association). coimmunoprecipitation, stem cell, embryo, PMID 24457600
Eed physically associates with Glt25d1 (physical association). coimmunoprecipitation, stem cell, embryo, PMID 24457600
Eed physically associates with Gpi (physical association). coimmunoprecipitation, stem cell, embryo, PMID 24457600
Eed physically associates with Gstp1 (physical association). coimmunoprecipitation, stem cell, embryo, PMID 24457600
Eed physically associates with Hdlbp (physical association). coimmunoprecipitation, stem cell, embryo, PMID 24457600
Eed physically associates with Hist1h2bm (physical association). coimmunoprecipitation, stem cell, embryo, PMID 24457600
Eed physically associates with Hist2h2ac (physical association). coimmunoprecipitation, stem cell, embryo, PMID 24457600
Eed physically associates with Hnrnpa1 (physical association). coimmunoprecipitation, stem cell, embryo, PMID 24457600
Eed physically associates with Hnrnpa3 (physical association). coimmunoprecipitation, stem cell, embryo, PMID 24457600
Eed physically associates with Hnrnpf (physical association). coimmunoprecipitation, stem cell, embryo, PMID 24457600
Eed physically associates with Hnrnpm (physical association). coimmunoprecipitation, stem cell, embryo, PMID 24457600
Eed physically associates with Hnrnpu (physical association). coimmunoprecipitation, stem cell, embryo, PMID 24457600
Eed physically associates with Hsd17b12 (physical association). coimmunoprecipitation, stem cell, embryo, PMID 24457600
Eed physically associates with Hsp90ab1 (physical association). coimmunoprecipitation, stem cell, embryo, PMID 24457600
Eed physically associates with Hspg2 (physical association). coimmunoprecipitation, stem cell, embryo, PMID 24457600
Eed physically associates with Huwe1 (physical association). coimmunoprecipitation, stem cell, embryo, PMID 24457600
Eed physically associates with ISmchd1 (physical association). coimmunoprecipitation, stem cell, embryo, PMID 24457600
Eed physically associates with Igf2bp1 (physical association). coimmunoprecipitation, stem cell, embryo, PMID 24457600
Eed physically associates with Ilf2 (physical association). coimmunoprecipitation, stem cell, embryo, PMID 24457600
Eed physically associates with Ilf3 (physical association). coimmunoprecipitation, stem cell, embryo, PMID 24457600
Eed physically associates with Immt (physical association). coimmunoprecipitation, stem cell, embryo, PMID 24457600
Eed physically associates with Imp3 (physical association). coimmunoprecipitation, stem cell, embryo, PMID 24457600
Eed physically associates with Ints1 (physical association). coimmunoprecipitation, stem cell, embryo, PMID 24457600
Eed physically associates with Ipo4 (physical association). coimmunoprecipitation, stem cell, embryo, PMID 24457600
Eed physically associates with Ipo5 (physical association). coimmunoprecipitation, stem cell, embryo, PMID 24457600
Eed physically associates with Ipo7 (physical association). coimmunoprecipitation, stem cell, embryo, PMID 24457600
Eed physically associates with Iqgap1 (physical association). coimmunoprecipitation, stem cell, embryo, PMID 24457600
Eed physically associates with Itsn2 (physical association). coimmunoprecipitation, stem cell, embryo, PMID 24457600
Eed physically associates with Kdm1a (physical association). coimmunoprecipitation, stem cell, embryo, PMID 24457600
Eed physically associates with Kif4 (physical association). coimmunoprecipitation, stem cell, embryo, PMID 24457600
Eed physically associates with Kif5b (physical association). coimmunoprecipitation, stem cell, embryo, PMID 24457600
Eed physically associates with Kpna1 (physical association). coimmunoprecipitation, stem cell, embryo, PMID 24457600
Eed physically associates with Kpna2 (physical association). coimmunoprecipitation, stem cell, embryo, PMID 24457600
Eed physically associates with Kpnb1 (physical association). coimmunoprecipitation, stem cell, embryo, PMID 24457600
Eed physically associates with Krt18 (physical association). coimmunoprecipitation, stem cell, embryo, PMID 24457600
Eed physically associates with Krt8 (physical association). coimmunoprecipitation, stem cell, embryo, PMID 24457600
Eed physically associates with Lama1 (physical association). coimmunoprecipitation, stem cell, embryo, PMID 24457600
Eed physically associates with Lamb1 (physical association). coimmunoprecipitation, stem cell, embryo, PMID 24457600
Eed physically associates with Lamc1 (physical association). coimmunoprecipitation, stem cell, embryo, PMID 24457600
Eed physically associates with Las1l (physical association). coimmunoprecipitation, stem cell, embryo, PMID 24457600
Eed physically associates with Lbr (physical association). coimmunoprecipitation, stem cell, embryo, PMID 24457600
Eed physically associates with Lsm5 (physical association). coimmunoprecipitation, stem cell, embryo, PMID 24457600
Eed physically associates with Ltn1 (physical association). coimmunoprecipitation, stem cell, embryo, PMID 24457600
Eed physically associates with Lypla1 (physical association). coimmunoprecipitation, stem cell, embryo, PMID 24457600
Eed physically associates with Mars (physical association). coimmunoprecipitation, stem cell, embryo, PMID 24457600
Eed physically associates with Matr3 (physical association). coimmunoprecipitation, stem cell, embryo, PMID 24457600
Eed physically associates with Mcm5 (physical association). coimmunoprecipitation, stem cell, embryo, PMID 24457600
Eed physically associates with Mms19 (physical association). coimmunoprecipitation, stem cell, embryo, PMID 24457600
Eed physically associates with Mov10 (physical association). coimmunoprecipitation, stem cell, embryo, PMID 24457600
Eed physically associates with Msh2 (physical association). coimmunoprecipitation, stem cell, embryo, PMID 24457600
Eed physically associates with Msh6 (physical association). coimmunoprecipitation, stem cell, embryo, PMID 24457600
Eed physically associates with Myef2 (physical association). coimmunoprecipitation, stem cell, embryo, PMID 24457600
Eed physically associates with Myh9 (physical association). coimmunoprecipitation, stem cell, embryo, PMID 24457600
Eed physically associates with Myo1b (physical association). coimmunoprecipitation, stem cell, embryo, PMID 24457600
Eed physically associates with Naa25 (physical association). coimmunoprecipitation, stem cell, embryo, PMID 24457600
Eed physically associates with Nat10 (physical association). coimmunoprecipitation, stem cell, embryo, PMID 24457600
Eed physically associates with Ncapd2 (physical association). coimmunoprecipitation, stem cell, embryo, PMID 24457600
Eed physically associates with Ncl (physical association). coimmunoprecipitation, stem cell, embryo, PMID 24457600
Eed physically associates with Nedd4 (physical association). coimmunoprecipitation, stem cell, embryo, PMID 24457600
Eed physically associates with Nek9 (physical association). coimmunoprecipitation, stem cell, embryo, PMID 24457600
Eed physically associates with Nfkb2 (physical association). coimmunoprecipitation, stem cell, embryo, PMID 24457600
Eed physically associates with Nid2 (physical association). coimmunoprecipitation, stem cell, embryo, PMID 24457600
Eed physically associates with Nip7 (physical association). coimmunoprecipitation, stem cell, embryo, PMID 24457600
Eed physically associates with Noc2l (physical association). coimmunoprecipitation, stem cell, embryo, PMID 24457600
Eed physically associates with Noc3l (physical association). coimmunoprecipitation, stem cell, embryo, PMID 24457600
Eed physically associates with Nom1 (physical association). coimmunoprecipitation, stem cell, embryo, PMID 24457600
Eed physically associates with Nop56 (physical association). coimmunoprecipitation, stem cell, embryo, PMID 24457600
Eed physically associates with Npm1 (physical association). coimmunoprecipitation, stem cell, embryo, PMID 24457600
Eed physically associates with Nrk (physical association). coimmunoprecipitation, stem cell, embryo, PMID 24457600
Eed physically associates with Nudt16l1 (physical association). coimmunoprecipitation, stem cell, embryo, PMID 24457600
Eed physically associates with Ola1 (physical association). coimmunoprecipitation, stem cell, embryo, PMID 24457600
Eed physically associates with P4ha2 (physical association). coimmunoprecipitation, stem cell, embryo, PMID 24457600
Eed physically associates with Pabpn1 (physical association). coimmunoprecipitation, stem cell, embryo, PMID 24457600
Eed physically associates with Paics (physical association). coimmunoprecipitation, stem cell, embryo, PMID 24457600
Eed physically associates with Pgk1 (physical association). coimmunoprecipitation, stem cell, embryo, PMID 24457600
Eed physically associates with Phb2 (physical association). coimmunoprecipitation, stem cell, embryo, PMID 24457600
Eed physically associates with Picalm (physical association). coimmunoprecipitation, stem cell, embryo, PMID 24457600
Eed physically associates with Pkp4 (physical association). coimmunoprecipitation, stem cell, embryo, PMID 24457600
Eed physically associates with Plod1 (physical association). coimmunoprecipitation, stem cell, embryo, PMID 24457600
Eed physically associates with Pmvk (physical association). coimmunoprecipitation, stem cell, embryo, PMID 24457600
Eed physically associates with Pold1 (physical association). coimmunoprecipitation, stem cell, embryo, PMID 24457600
Eed physically associates with Ppp2r1a (physical association). coimmunoprecipitation, stem cell, embryo, PMID 24457600
Eed physically associates with Prdx1 (physical association). coimmunoprecipitation, stem cell, embryo, PMID 24457600
Eed physically associates with Prune (physical association). coimmunoprecipitation, stem cell, embryo, PMID 24457600
Eed physically associates with Psmc1 (physical association). coimmunoprecipitation, stem cell, embryo, PMID 24457600
Eed physically associates with Psmd1 (physical association). coimmunoprecipitation, stem cell, embryo, PMID 24457600
Eed physically associates with Psmd2 (physical association). coimmunoprecipitation, stem cell, embryo, PMID 24457600
Eed physically associates with Pwp2 (physical association). coimmunoprecipitation, stem cell, embryo, PMID 24457600
Eed physically associates with Pxdn (physical association). coimmunoprecipitation, stem cell, embryo, PMID 24457600
Eed physically associates with Rab2a (physical association). coimmunoprecipitation, stem cell, embryo, PMID 24457600
Eed physically associates with Rab5a (physical association). coimmunoprecipitation, stem cell, embryo, PMID 24457600
Eed physically associates with Rab7a (physical association). coimmunoprecipitation, stem cell, embryo, PMID 24457600
Eed physically associates with Rad21 (physical association). coimmunoprecipitation, stem cell, embryo, PMID 24457600
Eed physically associates with Rangap1 (physical association). coimmunoprecipitation, stem cell, embryo, PMID 24457600
Eed physically associates with Rars (physical association). coimmunoprecipitation, stem cell, embryo, PMID 24457600
Eed physically associates with Rbm14 (physical association). coimmunoprecipitation, stem cell, embryo, PMID 24457600
Eed physically associates with Rbm19 (physical association). coimmunoprecipitation, stem cell, embryo, PMID 24457600
Eed physically associates with Rbm39 (physical association). coimmunoprecipitation, stem cell, embryo, PMID 24457600
Eed physically associates with Rbmxl1 (physical association). coimmunoprecipitation, stem cell, embryo, PMID 24457600
Eed physically associates with Rfc5 (physical association). coimmunoprecipitation, stem cell, embryo, PMID 24457600
Eed physically associates with Rheb (physical association). coimmunoprecipitation, stem cell, embryo, PMID 24457600
Eed physically associates with Rnf2 (physical association). coimmunoprecipitation, stem cell, embryo, PMID 24457600
Eed physically associates with Rpl10a (physical association). coimmunoprecipitation, stem cell, embryo, PMID 24457600
Eed physically associates with Rpl12 (physical association). coimmunoprecipitation, stem cell, embryo, PMID 24457600
Eed physically associates with Rpl13a (physical association). coimmunoprecipitation, stem cell, embryo, PMID 24457600
Eed physically associates with Rpl14 (physical association). coimmunoprecipitation, stem cell, embryo, PMID 24457600
Eed physically associates with Rpl15 (physical association). coimmunoprecipitation, stem cell, embryo, PMID 24457600
Eed physically associates with Rpl19 (physical association). coimmunoprecipitation, stem cell, embryo, PMID 24457600
Eed physically associates with Rpl23 (physical association). coimmunoprecipitation, stem cell, embryo, PMID 24457600
Eed physically associates with Rpl24 (physical association). coimmunoprecipitation, stem cell, embryo, PMID 24457600
Eed physically associates with Rpl27 (physical association). coimmunoprecipitation, stem cell, embryo, PMID 24457600
Eed physically associates with Rpl28 (physical association). coimmunoprecipitation, stem cell, embryo, PMID 24457600
Eed physically associates with Rpl37a (physical association). coimmunoprecipitation, stem cell, embryo, PMID 24457600
Eed physically associates with Rpl5 (physical association). coimmunoprecipitation, stem cell, embryo, PMID 24457600
Eed physically associates with Rpl6 (physical association). coimmunoprecipitation, stem cell, embryo, PMID 24457600
Eed physically associates with Rpl8 (physical association). coimmunoprecipitation, stem cell, embryo, PMID 24457600
Eed physically associates with Rpl9 (physical association). coimmunoprecipitation, stem cell, embryo, PMID 24457600
Eed physically associates with Rplp0 (physical association). coimmunoprecipitation, stem cell, embryo, PMID 24457600
Eed physically associates with Rpn1 (physical association). coimmunoprecipitation, stem cell, embryo, PMID 24457600
Eed physically associates with Rpn2 (physical association). coimmunoprecipitation, stem cell, embryo, PMID 24457600
Eed physically associates with Rps16 (physical association). coimmunoprecipitation, stem cell, embryo, PMID 24457600
Eed physically associates with Rps18 (physical association). coimmunoprecipitation, stem cell, embryo, PMID 24457600
Eed physically associates with Rps2 (physical association). coimmunoprecipitation, stem cell, embryo, PMID 24457600
Eed physically associates with Rps27l (physical association). coimmunoprecipitation, stem cell, embryo, PMID 24457600
Eed physically associates with Rps3a (physical association). coimmunoprecipitation, stem cell, embryo, PMID 24457600
Eed physically associates with Rps6ka4 (physical association). coimmunoprecipitation, stem cell, embryo, PMID 24457600
Eed physically associates with Rrp1b (physical association). coimmunoprecipitation, stem cell, embryo, PMID 24457600
Eed physically associates with Rrp9 (physical association). coimmunoprecipitation, stem cell, embryo, PMID 24457600
Eed physically associates with Ruvbl1 (physical association). coimmunoprecipitation, stem cell, embryo, PMID 24457600
Eed physically associates with Samm50 (physical association). coimmunoprecipitation, stem cell, embryo, PMID 24457600
Eed physically associates with Sec22b (physical association). coimmunoprecipitation, stem cell, embryo, PMID 24457600
Eed physically associates with Sec24a (physical association). coimmunoprecipitation, stem cell, embryo, PMID 24457600
Eed physically associates with Sec31a (physical association). coimmunoprecipitation, stem cell, embryo, PMID 24457600
Eed physically associates with Serpinh1 (physical association). coimmunoprecipitation, stem cell, embryo, PMID 24457600
Eed physically associates with Sfpq (physical association). coimmunoprecipitation, stem cell, embryo, PMID 24457600
Eed physically associates with Sirt2 (physical association). coimmunoprecipitation, stem cell, embryo, PMID 24457600
Eed physically associates with Slc25a11 (physical association). coimmunoprecipitation, stem cell, embryo, PMID 24457600
Eed physically associates with Slc25a13 (physical association). coimmunoprecipitation, stem cell, embryo, PMID 24457600
Eed physically associates with Slc25a3 (physical association). coimmunoprecipitation, stem cell, embryo, PMID 24457600
Eed physically associates with Slc25a5 (physical association). coimmunoprecipitation, stem cell, embryo, PMID 24457600
Eed physically associates with Slc2a1 (physical association). coimmunoprecipitation, stem cell, embryo, PMID 24457600
Eed physically associates with Smarca4 (physical association). coimmunoprecipitation, stem cell, embryo, PMID 24457600
Eed physically associates with Smpd4 (physical association). coimmunoprecipitation, stem cell, embryo, PMID 24457600
Eed physically associates with Snx6 (physical association). coimmunoprecipitation, stem cell, embryo, PMID 24457600
Eed physically associates with Soat1 (physical association). coimmunoprecipitation, stem cell, embryo, PMID 24457600
Eed physically associates with Spnb2 (Sptbn1) (physical association). coimmunoprecipitation, stem cell, embryo, PMID 24457600
Eed physically associates with Sptan1 (physical association). coimmunoprecipitation, stem cell, embryo, PMID 24457600
Eed physically associates with Ssb (physical association). coimmunoprecipitation, stem cell, embryo, PMID 24457600
Eed physically associates with Ssr3 (physical association). coimmunoprecipitation, stem cell, embryo, PMID 24457600
Eed physically associates with Ssr4 (physical association). coimmunoprecipitation, stem cell, embryo, PMID 24457600
Eed physically associates with Ssrp1 (physical association). coimmunoprecipitation, stem cell, embryo, PMID 24457600
Eed physically associates with Sun2 (physical association). coimmunoprecipitation, stem cell, embryo, PMID 24457600
Eed physically associates with Syncrip (physical association). coimmunoprecipitation, stem cell, embryo, PMID 24457600
Eed physically associates with Synj1 (physical association). coimmunoprecipitation, stem cell, embryo, PMID 24457600
Eed physically associates with Tbcd (physical association). coimmunoprecipitation, stem cell, embryo, PMID 24457600
Eed physically associates with Tbk1 (physical association). coimmunoprecipitation, stem cell, embryo, PMID 24457600
Eed physically associates with Tceb1 (physical association). coimmunoprecipitation, stem cell, embryo, PMID 24457600
Eed physically associates with Tcp1 (physical association). coimmunoprecipitation, stem cell, embryo, PMID 24457600
Eed physically associates with Tecr (physical association). coimmunoprecipitation, stem cell, embryo, PMID 24457600
Eed physically associates with Thoc2 (physical association). coimmunoprecipitation, stem cell, embryo, PMID 24457600
Eed physically associates with Timm17b (physical association). coimmunoprecipitation, stem cell, embryo, PMID 24457600
Eed physically associates with Timm23 (physical association). coimmunoprecipitation, stem cell, embryo, PMID 24457600
Eed physically associates with Tjp1 (physical association). coimmunoprecipitation, stem cell, embryo, PMID 24457600
Eed physically associates with Tjp2 (physical association). coimmunoprecipitation, stem cell, embryo, PMID 24457600
Eed physically associates with Tln1 (physical association). coimmunoprecipitation, stem cell, embryo, PMID 24457600
Eed physically associates with Tnpo1 (physical association). coimmunoprecipitation, stem cell, embryo, PMID 24457600
Eed physically associates with Tnpo3 (physical association). coimmunoprecipitation, stem cell, embryo, PMID 24457600
Eed physically associates with Tomm20 (physical association). coimmunoprecipitation, stem cell, embryo, PMID 24457600
Eed physically associates with Tomm22 (physical association). coimmunoprecipitation, stem cell, embryo, PMID 24457600
Eed physically associates with Tra2b (physical association). coimmunoprecipitation, stem cell, embryo, PMID 24457600
Eed physically associates with Trim28 (physical association). coimmunoprecipitation, stem cell, embryo, PMID 24457600
Eed physically associates with Trim71 (physical association). coimmunoprecipitation, stem cell, embryo, PMID 24457600
Eed physically associates with Tubb5 (physical association). coimmunoprecipitation, stem cell, embryo, PMID 24457600
Eed physically associates with U2af1 (physical association). coimmunoprecipitation, stem cell, embryo, PMID 24457600
Eed physically associates with U2af2 (physical association). coimmunoprecipitation, stem cell, embryo, PMID 24457600
Eed physically associates with Ube2k (physical association). coimmunoprecipitation, stem cell, embryo, PMID 24457600
Eed physically associates with Ube2n (physical association). coimmunoprecipitation, stem cell, embryo, PMID 24457600
Eed physically associates with Ubr4 (physical association). coimmunoprecipitation, stem cell, embryo, PMID 24457600
Eed physically associates with Umps (physical association). coimmunoprecipitation, stem cell, embryo, PMID 24457600
Eed physically associates with Unc45a (physical association). coimmunoprecipitation, stem cell, embryo, PMID 24457600
Eed physically associates with Usp14 (physical association). coimmunoprecipitation, stem cell, embryo, PMID 24457600
Eed physically associates with Usp5 (physical association). coimmunoprecipitation, stem cell, embryo, PMID 24457600
Eed physically associates with Utp20 (physical association). coimmunoprecipitation, stem cell, embryo, PMID 24457600
Eed physically associates with Vars (physical association). coimmunoprecipitation, stem cell, embryo, PMID 24457600
Eed physically associates with Vill (physical association). coimmunoprecipitation, stem cell, embryo, PMID 24457600
Eed physically associates with Vim (physical association). coimmunoprecipitation, stem cell, embryo, PMID 24457600
Eed physically associates with Vps25 (physical association). coimmunoprecipitation, stem cell, embryo, PMID 24457600
Eed physically associates with Vps39 (physical association). coimmunoprecipitation, stem cell, embryo, PMID 24457600
Eed physically associates with Wdr46 (physical association). coimmunoprecipitation, stem cell, embryo, PMID 24457600
Eed physically associates with Xpo1 (physical association). coimmunoprecipitation, stem cell, embryo, PMID 24457600
Eed physically associates with Xpo4 (physical association). coimmunoprecipitation, stem cell, embryo, PMID 24457600
Eed physically associates with Ybx1 (physical association). coimmunoprecipitation, stem cell, embryo, PMID 24457600